Compound: 3,24-Dioxocholest-4-en-26-oyl-CoA
KEGG compound C23013

[Properties]
Formula: C48H74N7O19P3S
Exact mass: 1177.3973
Mol weight: 1178.12

[Reactions]
24-Hydroxy-3-oxocholest-4-en-26-oyl-CoA + NAD+ <=> 3,24-Dioxocholest-4-en-26-oyl-CoA + NADH + H+ (R13466, EC 1.1.1.-)
3,24-Dioxocholest-4-en-26-oyl-CoA + CoA <=> 3-Oxochol-4-en-24-oyl-CoA + Propanoyl-CoA (R13467, EC 2.3.1.16)

[Pathways]
Steroid degradation (map00984)
Microbial metabolism in diverse environments (map01120)

[Cross-references]
PubChem: 507530372
